# Metrifonate (USP/INN)
KEGG drug D00805
Also called: Trichlorfon (USAN)

[Properties]
* Formula: C4H8Cl3O4P
* Exact mass: 255.9226
* Mol weight: 257.4367

[Efficacy]
* Anthelmintic (veterinary), Acetylcholinesterase inhibitor

[Targets]
* acetylcholinesterase (AChE)
* butyrylcholinesterase (BChE)

[Pathways of the targets]
* Cholinergic synapse (ko04725)

[Class]
* Neuropsychiatric agent
* DG01595  Cholinesterase inhibitor
* DG01593  Acetylcholinesterase inhibitor

[Classification]
* Anatomical Therapeutic Chemical (ATC) classification > P ANTIPARASITIC PRODUCTS, INSECTICIDES AND REPELLENTS > P02 ANTHELMINTICS > P02B ANTITREMATODALS > P02BB Organophosphorous compounds > P02BB01 Metrifonate
* Classification of Japanese OTC drugs > Agents for sanitation > 82 Pesticides
* Risk category of Japanese OTC drugs > Second-class OTC drugs > Not used for human > Insecticides
* Drug groups > Neuropsychiatric agent > DG01595  Cholinesterase inhibitor > DG01593  Acetylcholinesterase inhibitor
* Antimicrobials > Antiparasitics > Antitrematodal agents > Organophosphorous compounds

[Comment]
* Organophosphorous compound
* Same as: C07971
* ATC code: P02BB01

[Cross-references]
* CAS: 52-68-6
* PubChem: 7847870
* ChEBI: 6908
* LigandBox: D00805
* NIKKAJI: J2.309D
